Protein S100-A3 (gene S100A3, UniProt P33764, HMDBP07982, locus 1q21); also called Protein S-100E, S100 calcium-binding protein A3

Organism: Homo sapiens
General function: Involved in calcium ion binding
Specific function: Binds both calcium and zinc. Probably binds 2 zinc ions per molecule. May be involved in calcium-dependent cuticle cell differentiation and hair shaft formation
Domains: S_100 (PF01023)

Associated metabolites
Calcium

Gene Ontology
Function: ion binding; cation binding; metal ion binding; binding; calcium ion binding

References
PMID 15489334, PMID 16710414, PMID 8341667, PMID 9920417